Organism: Methanosarcina barkeri (strain Fusaro / DSM 804)

Member: tRNA-guanine(15) transglycosylase, gene tgtA (Mbar_A1088), UniProt Q46DI6, EC 2.4.2.48
  guanosine(15) in tRNA + 7-cyano-7-carbaguanine = 7-cyano-7-carbaguanosine(15) in tRNA + guanine [RHEA:43164]
  Cofactors: Zn(2+)
  Evidence for the pathway: by sequence model

Pathway: archaeosine-tRNA biosynthesis (trna modification) in Methanosarcina barkeri (strain Fusaro / DSM 804).
